Relations of Homo sapiens NOP58 in Comparative Toxicogenomics Database, through Pathway Commons
This database curates links between chemicals and genes. Its gene-to-gene pairs are inferred by rule, often only because both genes are linked to the same chemical, so the cited papers may not show a direct effect.

NOP58 has its expression controlled by FGF2 [PMID 37664457].
NOP58 has its state changed by OGA.
NOP58 is affected by 17beta-estradiol [PMID 31614463]; 2,2',4,4'-Tetrabromodiphenyl ether [PMID 31675489]; 4,4'-sulfonyldiphenol [PMID 34186270]; FR900359 [PMID 37730182]; N(alpha)-methyl-L-tryptophan [PMID 31054353]; Resveratrol [PMID 23557933]; Zinc deficiency [PMID 18593933]; acrylamide [PMID 32763439]; all-trans-retinoic acid [PMID 33167477]; antimycin A [PMID 33512557]; aristolochic acid A [PMID 33212167]; atrazine [PMID 22378314]; bisphenol A [PMID 21786754, 30903817, 34186270, 37567409]; caffeine [PMID 35688186]; calcitriol [PMID 21592394]; chloropicrin [PMID 26352163]; cisplatin [PMID 27392435]; copper(II) sulfate [PMID 19549813]; coumarin [PMID 35688186]; cyclosporin A [PMID 20106945]; deguelin [PMID 33512557]; dicrotophos [PMID 28302478]; diethylstilbestrol [PMID 36621641]; disodium selenite [PMID 18175754]; enzyme inhibitor [PMID 23301498].
NOP58 is affected by ethyl methanesulfonate [PMID 23649840]; hydrogen peroxide [PMID 20044591]; ivermectin [PMID 32959892]; menadione [PMID 20044591]; perfluorooctane-1-sulfonic acid [PMID 27153767]; picoxystrobin [PMID 33512557]; pyrimidifen [PMID 33512557]; ribonucleotide; rotenone [PMID 33512557]; silicon dioxide [PMID 25895662]; tebufenpyrad [PMID 33512557]; testosterone [PMID 21592394]; valproic acid [PMID 25979313].